One subsystem of OptFlux repository model iMA871, a genome-scale metabolic model of an organism that the file does not name: 2 reactions and 1 gene.

- Oxygen_O2 + Resocinol + NADPH_C21H30N7O17P3 <-> H2O_H2O + benzene-1,2,4-triol_C6H6O3 + NADP(+)_C21H28N7O17P3 in the cytoplasm. Resorcinol hydroxylase (EC 1.3.1.32), no gene assigned.
- Oxygen_O2 + benzene-1,2,4-triol_C6H6O3 <-> 2-maleyl acetate in the cytoplasm. hydroxyquinol 1,2-dioxygenase (EC 1.13.11.37), encoded by g46358.

Subsystem: Resorcinol degradation